Candidate Homo sapiens genes, from OCR of the figure and alias matching: APC, CTNNB1, LYPD6, BCL9
Candidate Mus musculus genes, from OCR of the figure and alias matching: Apc, Ctnnb1, Lypd6, Bcl9, alp

Caption: Mechanism graph of the regulatory network and function of LYPD6 in bone formation. LYPD6 facilitates phosphorylation of LRP6 in the plasma membrane. LRP6 receptors bind to Wnt ligands and acts on the Wnt signaling pathway. When the Wnt pathway is activated, β-catenin is in a free state and enters the nucleus to bind to TCF and activate downstream target genes. Which in turn promote osteoblast mineralization
Paper: Pathomechanism of LYPD6 enhancing abnormal hyperostosis via Wnt/β-catenin signaling pathway in diffuse idiopathic skeletal hyperostosis. Sinian Wang, et al. J Orthop Translat. 2026 Jan;56(NA). PMC12988536, F8
Pathway figure: Mechanism graph of the regulatory network and function of LYPD6 in bone formation
